SynGO synapse annotation of Rapsn
GO-CAM causal activity model. Organism: Mus musculus.
Rationale: Rapsyn is a protein of the NMJ postsynaptic density. It is known to bind AChRs and actin. Rapsyn is needed for the clustering of AChRs at the NMJ. When expressed in heterologous cells Rapsyn by itself is able to aggregate and cluster nAChRs. Because of the nAChR clustering properties and the interaction with the actin cytoskeleton Rapsyn is generally considered a postsynaptic scaffold ('structural constituent of postsynaptic specialization') that localizes NTRs to the postsynapse. This paper shows that the nACHR clustering role of Rapsyn depends on its enzymatic modification of this receptor. Fig.2: "Inability of C366A Rapsyn to Rescue NMJ Deficits in Rapsyn Null Mutant Mice" - "Expression of WT rapsyn in null mice prevented null mice from dying and the NMJs were observed in R-/-;HSA-RWT mice (Figures 2A and 2B), demonstrating that muscle expression of WT rapsyn is able to rescue NMJ deficits of rapsyn null mice. In contrast, R-/-;HSA-RC366A mice died soon after birth with cyanosis, a sign of inability to breathe, suggesting that the C366A mutant is unable to rescue." Fig.S2+3: - "The C366A mutation seemed to have little effect on rapsyn protein stability in HEK293T cells (Figure S2A) and on its binding to actin (Figure S2B)." - "As shown in Figures S2D and S2E, C366A associated with AChR subunits as WT control. Next, we determined whether the enzyme activity of rapsyn regulates AChR cluster formation. Ideally, agrin-induced AChR clusters in muscle cells may serve as a readout; however, increasing rapsyn levels in cultured muscle cells are known to inhibit agrin-induced clusters (Han et al., 1999; Yoshihara and Hall, 1993)." - "Rapsyn overexpression causes AChR to form aggregates in non-muscle cells (Froehner et al., 1990; Gillespie et al., 1996; Phillips et al., 1991), and we investigated whether this event requires the enzymatic activity of rapsyn. As shown in Figure 3A, α, β, γ, and δ AChR subunits, when expressed in combination, did not form aggregates in control HEK293T cells that were transfected with GFP. However, co-expression of rapsyn-GFP or rapsyn alone led to the formation of AChR aggregates (Figures 3A, 3B, and S3A)." Fig.7: "Aberrant NMJ Formation in Rapsyn C366A Mutant Mice" - "To characterize the NMJ, we stained muscles of WT and RCA/CA mice whole mount for AChR and nerve terminals, together with rapsyn null (R-/-) mice as control. As shown in Figure 7A, RCA/CA mice did not form AChR clusters in diaphragm muscles (Figures 7A and 7B) and in other muscles including tibialis anterior muscles (Figure S6H), resembling the phenotypes of rapsyn null mice (Gautam et al., 1995). On the other hand, motor nerve terminals of diaphragm muscles in both RCA/CA and rapsyn null mice failed to stop in the central region of muscle fibers and branched extensively (Figures 7A and 7B). Consequently, the length of secondary branches was increased in RCA/CA and rapsyn null mice, compared with WT mice (Figures 7A, 7B, and 7D). At the level of electron microscopy, junctional folds could be frequently identified in WT muscles. Opposed to junctional folds were axon terminals filled with homogeneous synaptic vesicles. Active zones were occasionally visible on the presynaptic membrane where vesicles were clustered (Figure S6I). In muscles of RCA/CA mice, axon terminals were identifiable with synaptic vesicles." 28/3/2018 Pim - The paper claims that Rapsyn is needed for synapse formation. I did not make the annotation to that term because I consider Rapsyn as a structural component: the bricks in a house do not build a house because when removed the house is not built.. Experimental description: - "Rapsyn null (R-/-) mice were generously provided by Dr. Peter Noakes..." - Species of over-expressed Rapsyn is not stated in the publication.

Annotated activities:
1. structural constituent of postsynaptic specialization, enabled by Rapsn [cell-based assay, confocal microscopy, direct assay, immunodetection assay, knockout, over expression analysis: PMID 27839998]
   occurs in: neuromuscular junction [PMID 27839998]

Gene products: Rapsn